CellML model: A Detailed Computational Model for the Mammalian Circadian Clock

Publication: PMID 12775757

Many living organisms, from bacteria to plants, insects to mammals, display circadian rhythms. These are spontaneously sustained oscillations with a period close to 24 hours. Even in the absence of environment cues such as the light changes associated with day and night, organisms have been shown to retain their circadian behaviour, therefore suggesting that the rhythms are endogenous. Experiments with Drosophila (fruit fly), Neurospora (fungus), cyanobacteria, plants and mammals have improved our understanding of the molecular mechanisms underlying circadian rhythms. It seems that they rely on negative feedback on gene expression. A number of genes involved in circadian rhythms have been identified. These include: Per (period) and Tim (timeless); Cyc (cycle) and Clock; and Cry (cryptochrome).
To date, mathematical models for circadian rhythms have been developed for Drosophila and Neurospora. These models, which are based on experimental data, predict that within a certain parameter range the genetic regulatory network undergoes sustained oscillatory cycles corresponding to circadian rhythmic behaviour. In this 2003 publication, Leloup and Goldbeter develop a deterministic model for the mammalian circadian clock. Their model includes the regulatory effects exerted on gene expression by the proteins PER, CRY, BMAL1, CLOCK and REV-ERB, as well as posttranslational regulation of these proteins by reversible phosphorylation (see the figure below).
Model simulations reveal that their model can account for the autonomous, sustained circadian oscillations in conditions which correspond to continuous darkness (no environmental cues), and also for light-dark cycle entrainment of circadian rhythms - light can entrain circadian rhythms in mammals by inducing the expression of the Per gene. Model simulations also showed that the phase of the oscillations could vary by several hours with relatively small changes in parameter values. This may account for physiological disorders related to circadian rhythms in humans, such as advanced or delayed sleep phase syndrome, whereas the lack of light-dark entrainment can be related to the non-24 hour sleep-wake syndrome. Further, detailed model analysis suggests that there could be several sources of periodic behaviour in the genetic regulatory network that controls circadian oscillations.
The complete original paper reference is cited below:
Toward a detailed computational model for the mammalian circadian clock, Jean-Christophe Leloup and Albert Goldbeter, 2003,PNAS, 100, 7051-7056. PubMed ID: 12775757
Please note that the model presented here is the extended version of the model which includes equations to define the role of REV-ERB-alpha in inhibiting the transcription of Bmal1. There are 19 equations and the parameters are listed as part of the Supplementary data set under Figure 8.

Component MP
  values: vsP = 2.4 flux, vmP = 2.2 flux, kdmp = 0.02 first order rate constant, KAP = 0.6 nanomolar, KmP = 0.3 nanomolar
  d(MP)/dtime = vsP * BN^n / (KAP^n + BN^n) - (vmP * MP / (KmP + MP) + kdmp * MP)
Component MC
  values: vsC = 2.2 flux, vmC = 2 flux, kdmc = 0.02 first order rate constant, KAC = 0.6 nanomolar, KmC = 0.4 nanomolar
  d(MC)/dtime = vsC * BN^n / (KAC^n + BN^n) - (vmC * MC / (KmC + MC) + kdmc * MC)
Component MB
  values: vsB = 1.8 flux, vmB = 1.3 flux, kdmb = 0.02 first order rate constant, KIB = 2.2 nanomolar, KmB = 0.4 nanomolar
  d(MB)/dtime = vsB * KIB^m / (KIB^m + RN^m) - (vmB * MB / (KmB + MB) + kdmb * MB)
Component MR
  values: vsR = 1.6 flux, vmR = 1.6 flux, kdmr = 0.02 first order rate constant, KAR = 0.6 nanomolar, KmR = 0.4 nanomolar
  d(MR)/dtime = vsR * BN^h / (KAR^h + BN^h) - (vmR * MR / (KmR + MR) + kdmr * MR)
Component PC
  d(PC)/dtime = ksP * MP + V2P * PCP / (Kdp + PCP) + k4 * PCC - (V1P * PC / (Kp + PC) + k3 * PC * CC + kdn * PC)
Component CC
  d(CC)/dtime = ksC * MC + V2C * CCP / (Kdp + CCP) + k4 * PCC - (V1C * CC / (Kp + CC) + k3 * PC * CC + kdnc * CC)
Component RC
  d(RC)/dtime = ksR * MR + k10 * RN - (k9 * RC + vdRC * RC / (Kd + RC) + kdn * RC)
Component PCP
  d(PCP)/dtime = V1P * PC / (Kp + PC) - (V2P * PCP / (Kdp + PCP) + vdPC * PCP / (Kd + PCP) + kdn * PCP)
Component CCP
  d(CCP)/dtime = V1C * CC / (Kp + CC) - (V2C * CCP / (Kdp + CCP) + vdCC * CCP / (Kd + CCP) + kdn * CCP)
Component PCC
  d(PCC)/dtime = V2PC * PCCP / (Kdp + PCCP) + k3 * PC * CC + k2 * PCN - (V1PC * PCC / (Kp + PCC) + k4 * PCC + k1 * PCC + kdn * PCC)
Component PCN
  d(PCN)/dtime = V4PC * PCNP / (Kdp + PCNP) + k1 * PCC + k8 * IN - (V3PC * PCN / (Kp + PCN) + k2 * PCN + k7 * BN * PCN + kdn * PCN)
Component RN
  d(RN)/dtime = k9 * RC - (k10 * RN + vdRN * RN / (Kd + RN) + kdn * RN)
Component PCCP
  d(PCCP)/dtime = V1PC * PCC / (Kp + PCC) - (V2PC * PCCP / (Kdp + PCCP) + vdPCC * PCCP / (Kd + PCCP) + kdn * PCCP)
Component PCNP
  d(PCNP)/dtime = V3PC * PCN / (Kp + PCN) - (V4PC * PCNP / (Kdp + PCNP) + vdPCN * PCNP / (Kd + PCNP) + kdn * PCNP)
Component BC
  d(BC)/dtime = V2B * BCP / (Kdp + BCP) + k6 * BN + ksB * MB - (V1B * BC / (Kp + BC) + k5 * BC + kdn * BC)
Component BCP
  d(BCP)/dtime = V1B * BC / (Kp + BC) - (V2B * BCP / (Kdp + BCP) + vdBC * BCP / (Kd + BCP) + kdn * BCP)
Component BN
  d(BN)/dtime = V4B * BNP / (Kdp + BNP) + k5 * BC + k8 * IN - (V3B * BN / (Kp + BN) + k6 * BN + k7 * BN * PCN + kdn * BN)
Component BNP
  d(BNP)/dtime = V3B * BN / (Kp + BN) - (V4B * BNP / (Kdp + BNP) + vdBN * BNP / (Kd + BNP) + kdn * BNP)
Component IN
  d(IN)/dtime = k7 * BN * PCN - (k8 * IN + vdIN * IN / (Kd + IN) + kdn * IN)
Component model_parameters
  values: k1 = 0.8 first order rate constant, k2 = 0.4 first order rate constant, k3 = 0.8 second order rate constant, k4 = 0.4 first order rate constant, k5 = 0.8 first order rate constant, k6 = 0.4 first order rate constant, k7 = 1 second order rate constant, k8 = 0.2 first order rate constant, k9 = 0.8 first order rate constant, k10 = 0.4 first order rate constant, kdnc = 0.02 first order rate constant, kdn = 0.02 first order rate constant, ksB = 0.32 first order rate constant, ksC = 3.2 first order rate constant, ksP = 1.2 first order rate constant, ksR = 1.7 first order rate constant, m = 2, n = 2, h = 2, Kd = 0.3 nanomolar, Kdp = 0.1 nanomolar, Kp = 1.006 nanomolar, V1B = 1.4 flux, V1C = 1.2 flux, V1P = 9.6 flux, V1PC = 2.4 flux, V2B = 0.2 flux, V2C = 0.2 flux, V2P = 0.6 flux, V2PC = 0.2 flux, V3B = 1.4 flux, V3PC = 2.4 flux, V4B = 0.4 flux, V4PC = 0.2 flux, vdBC = 3 flux, vdBN = 3 flux, vdCC = 1.4 flux, vdIN = 1.6 flux, vdPC = 3.4 flux, vdPCC = 1.4 flux, vdPCN = 1.4 flux, vdRC = 4.4 flux, vdRN = 0.8 flux